Relations of Homo sapiens ACBD3-AS1 in Comparative Toxicogenomics Database, through Pathway Commons
Pathway Commons computed the links between genes from records about chemicals. Many just mean that two genes share a chemical or a treatment in the cited papers.

ACBD3-AS1 controls expression of ACBD3 [PMID 33656867].
ACBD3-AS1 is affected by hydroxyl [PMID 33656867]; ozone [PMID 33656867]; sodium arsenite [PMID 34032870].